Text mining of the figure suggests these Homo sapiens genes: FADD, TRADD, TRAF2
Text mining of the figure suggests these Mus musculus genes: Fadd, Tradd, Rip, Traf2

Caption: Cell signaling pathways activated by TNF. TNFR1 forms a complex with TRADD, TRAF2, RIP, and IAP, leading to the activation of NF-κB (). JNK and p38MAPK are also in the downstream of TNFR1 and TRAF2, leading to the activation of AP-1 and other transcription factors (). The recruitment of TRADD, FADD, and caspase-8, activates caspase-3, which in turn induces apoptosis (). TNFR2 can also activate MAPK and NF-κB pathways (, ). TNFR2 can also realize signal transduction through PI3K/Akt-dependent pathway ().
Paper: TNF-α Inhibitors and Other Biologic Agents for the Treatment of Immune Checkpoint Inhibitor-Induced Myocarditis. Xiaohang Liu, et al. Front Immunol. 2022;13:922782. PMC9283712, F1
Pathway figure: TNFA Inhibitors and Other Biologic Agents for the Treatment of Immune Checkpoint Inhibitor-Induced Myocarditis
